Pathway figure: Elevated Endoplasmic Reticulum Stress Response Contributes to Adipose Tissue Inflammation in Aging.
Paper: Elevated Endoplasmic Reticulum Stress Response Contributes to Adipose Tissue Inflammation in Aging. Amiya Kumar Ghosh, et al. J Gerontol A Biol Sci Med Sci. 2015 Nov;70(11):1320-1329. PMC4612381, F6
Text mining of the figure suggests these Homo sapiens genes: ATF6, EIF2A, XBP1, PDIA3, EDEM1, ATF4, IL6

Caption: Endoplasmic reticulum (ER) stress response pathway in aging adipose tissue: Compromised chaperoning system in the ER lumen, lipolysis and free fatty acids, hypoxia, proteasome dysfunction or autophagy defects might lead to ER stress in old adipose tissue. Cells respond to ER stress through three upstream signaling proteins—PKR-like ER kinase (PERK), Inositol-requiring enzyme 1 (IRE1α) and activating transcription factor 6 (ATF6). Upon activation PERK phosphorylates e-IF2α which inhibits protein translation to avoid further ER stress. Activated p-e-IF2a also activates ATF4 via noncanonical fashion, which leads to expression of gene of redox reactions, stress response, autophagy, and Chop. Cleaved ATF-6 activates transcription of uXBP1 which is cleaved by p-IRE1 to XBP1s. XBP1s induces the transcription of Chop, other chaperones and enzymes for protein folding such as disulphide-isomerase3a (Pdia3a), ER degradation manosidase 1 (Edem1) and ER Dnaj 4 (Erdj4). Activated p-IRE1 activated c-Jun N-terminal kinase (JNK) which activates transcription factors NF-κB and AP1 and induces the production of proinflammatory cytokines. Inflammatory cytokines might results in insulin resistance via JNK activation.
